Relations of Homo sapiens RMDN2-AS1 in Comparative Toxicogenomics Database, through Pathway Commons

RMDN2-AS1 is affected by 2,3,7,8-tetrachlorodibenzodioxine [PMID 30096437].